wnt signaling pathway
Signed pathway graph from BioCarta. Organism: Homo sapiens.

- beta-catenin/ubiquitin promotes (+) degradation (process); protein ubiquitination (process)
- CK-1 activates or gives rise to (+) DVL1
- CSNK2A1 activates or gives rise to (+) DVL1
- DKK1/LRP6/KRM2 is a complex of KREMEN2, LRP6, DKK1
- DKK2/LRP6/KRM2 is a complex of KREMEN2, LRP6, DKK2
- LRP6/FRIZZLED is a complex of FZD1, LRP6
- HDAC1 activates or gives rise to (+) CtBP1/CBP/TCF/TLE1
- CtBP1/CBP/TCF/TLE1 represses transcription of (-) CCND1; PPARD; MYC
- MAP3K7 activates or gives rise to (+) NLK
- MAP3K7IP1 activates or gives rise to (+) NLK
- NAKED inhibits (-) DVL1
- WNT/LRP6/FRIZZLED is a complex of WIF1, WNT1, LRP6/FRIZZLED
- WNT/LRP6/FRIZZLED activates or gives rise to (+) DVL1
- DVL1 activates or gives rise to (+) PPP2R5D
- PPP2R5D activates or gives rise to (+) AXIN1
- beta-catenin/TCF/CtBP1/CBP/TLE1/SMAD4 is a complex of NLK, CTNNB1, CtBP1/CBP/TCF/TLE1
- beta-catenin/TCF/CtBP1/CBP/TLE1/SMAD4 activates transcription of (+) CCND1; PPARD; MYC
- beta-catenin/beta-TRCP is a complex of BTRC, CTNNB1
- beta-catenin/beta-TRCP promotes (+) protein ubiquitination (process)
- CTNNB1 is released or formed from AXIN/APC/beta-catenin
- CTNNB1 activates or gives rise to (+) PROC; AXIN1; CTNNB1
- AXIN/APC/beta-catenin is a complex of PROC, AXIN1, CTNNB1
- AXIN1 is released or formed from FRAT1, DVL1, GSK3B, AXIN/APC/beta-catenin
- AXIN1 activates or gives rise to (+) CTNNB1; PROC
- PROC is released or formed from AXIN/APC/beta-catenin
- PROC activates or gives rise to (+) CTNNB1; PROC; AXIN1

Genes (26): APC, AXIN1, BTRC, CCND1, CSNK2A1, CTNNB1, DKK1, DKK2, DVL1, FRAT1, FZD1, GSK3B, HDAC1, KREMEN2, LRP6, MAP3K7, MYC, NLK, PPARD, PPP2R5D, PROC, SMAD4, TAB1, TLE1, WIF1, WNT1